dl (dorsal) (part 1 of 3)
Drosophila melanogaster, DroID transcription factor to gene interactions

Targets from modENCODE-24-JAN-11 (7318):
egl, tefu, nac, CG13101, Glyat, ecd, Tgs1, Start1, CG13220, CG11089, Dpy-30L1, CG7889, Sou, CG12106, RagA-B, lmgB, Tfb5, slim, Veneno, CG34174, FBgn0083984, Noa36, dnk, CG13895, DCTN5-p25,
pps, CG14014, CG1637, CG31776, Mrgn1, hyd, CG2694, Obp47b, CG10324, vg, CG12986, mrt, Ntan1, S6KL, Ran, grau, Golgin104, ATPsynCF6, CG10949, Ppcs, cwo, phtf, FBgn0263131, TM9SF3, CG6013,
CG14712, cuff, CG14563, MED23, P58IPK, fog, PMP34, DAAM, CG13369, Tis11, BthD, CG1835, CG8135, SrpRbeta, GABPI, Muted, Cals, hrg, zen2, mus301, ghi, Rh3, CTCF, CG14411, Cchl,
CG30423, Lnpk, Liprin-alpha, Kat60, Idh3b, mirr, Naa20A, mEFTs, RpS15Ab, AnxB9, mys, ATPsyngamma, Src64B, CG15880, CG14478, Hibch, CG32573, CG4686, Su(var)2-HP2, croc, Hcs, CG31793, tkv, CG33453, CG14434,
CG7215, eRF3, CG34213, S1P, CG4627, ND-SGDH, MCTS1, CG9578, CG13689, CG10366, Polr2E, Rpt2, lbl, Adsl, mRpL44, mute, CG6236, CG34228, cm, hts, Caf1-180, barr, CG33099, Him, SkpA,
CG7985, Ubr1, psq, CG13690, CG18190, LysRS, CG3652, RpL13A, Adi1, CG2841, Sec22, fkh, IKKepsilon, CG42553, HisRS, dbo, Tom7, Apc, ACC, Kr, Aven, Kpc2, CG16820, tapas, CG43066,
CG13601, Inx7, CG1227, CG11178, CG14696, CG34347, Top1, inaF-D, Pp2C1, Bub1, Lrrk, Bsg, Tsr1, CG4596, stil, Tip60, Rcc1, CG1172, stck, Ino80, CG15701, CRIF, CG2211, Pgam5, CG42724,
CG1812, RfC3, en, CG7879, CG11964, CG10516, Buffy, Rab26, flr, FBgn0000556, tos, CG13921, shakB, Syx16, CG14591, CCT4, Adat1, CG34231, Br140, cact, mRpL42, Trim9, CG3061, Rep, CG18418,
mib1, shrb, crp, Raf, CG18536, Ced-12, PGAP3, CG4338, ps, Su(z)12, CG7183, Hexim, CG5800, Rip11, CG3632, RpL21, jagn, Paics, CG4238, pnt, MED26, Mdh2, cbt, GstE7, RhoGAP71E,
drm, crq, CG15715, FBgn0038341, CG33116, Dcp-1, CG34288, CG42342, Uba5, ph-d, Rpt4, Sgf11, lncRNA:CR34044, wac, Kah, CG3702, ss, Sik3, HtrA2, CG5151, asf1, CG14511, RpS5a, CG18132, vap,
mRpS6, CG4554, CG32264, DopEcR, AP-1-2beta, CG2685, Esp, Gga, gcm2, CG42674, br, Rab19, EMC8-9, CG14435, CG11050, CG18596, FBgn0026753, CG13014, fng, Cdc50, CCT2, MCPH1, Rnf11, Pitslre, CG14764,
Prim1, Flo1, G9a, Pits, Mkrn1, CG44836, CG8320, CG8272, CG17294, CG9135, c(3)G, CG1648, CG15771, lectin-22C, Rbsn-5, janA, CG44837, wap, Cyp12e1, l(3)mbt, htl, Fer3, Cpsf6, CG13766, Ssl1,
Tim17b1, Hey, ara, wts, DZIP1, Bet5, Snrk, CG17776, Iswi, Usp8, CG16787, UQCR-14, Egfr, SelT, mRpL24, Fen1, msb1l, FASN1, Hrd3, Sema1b, dve, ste24a, Rga, FBgn0259705, RpL3,
CG34408, CG3770, FBgn0029173, Shc, sens-2, SdhB, CG7785, mu2, ScsbetaG, Spg7, CG33303, Cht8, CG12909, CG7029, Atg18b, shn, CG8915, Clbn, CG6418, B4, Mipp1, Bgb, CG14647, Ts, Fas2,
CG4259, EndoA, pea, CG12702, CG17648, Cbp20, Rrp40, eIF3e, Vps8, CG13894, CG12237, Rabex-5, ATPsynO, Ilk, rdx, CG13012, gny, CG12301, miple1, MED11, CSN1b, RpS14b, YL-1, CG5946, bbc,
l(3)05822, bonsai, SoxN, pnr, CG17202, Sgs3, DNAlig4, GATAe, GstE6, Arpc2, osi, shot, CG1074, FBgn0013984, CG10321, Cdk2, Vps2, Rnf146, yem, CG43980, stau, ana3, inc, PGS1, ko,
CG13096, CG15445, Chd1, Dic61B, MEP-1, Best1, Ude, loco, rtv, frj, CG7322, Sras, dpr2, CG7950, CG32756, CG31542, CG7065, CG15390, CG2059, Hr51, CG12849, Edg78E, drk, CG8191, Rab4,
CG6592, Pi3K59F, qkr54B, CG1105, CG9213, CG32182, Irp-1B, IntS8, HnRNP-K, CG8478, CG13694, CG13384, CG17652, ATPsynE, tow, Flacc, Phae1, cas, Skp2, CG12107, Vinc, KLHL18, CG12325, wdb, CG34007,
disco, Kap3, CG8379, IP3K1, Fgop2, bic, clos, RhoGAP92B, eEF1beta, CG31344, CG14417, CG4884, qkr58E-3, Xbp1, NHP2, Eogt, Fak, CG6051, chas, CG34159, Usp14, Reg-2, Nph, jub, rump,
Sans, CG11052, FBgn0026370, CG3769, CG13003, CG34163, Try29F, knrl, CG5708, mRpS24, Fatp1, CG6937, mldr, IntS12, COX4L, CG7872, Arl8, wol, pb, Usp2, tup, SLIRP2, Snoo, stmA, Fnta,
Hrb87F, CG32801, CG15625, Obp28a, mTerf5, 140up, CG14200, ppk8, ZAP3, CG7772, Prosalpha3, CG8507, vlc, pst, HLH3B, CG8155, TrpRS, Adck5, Mtr4, baf, Act42A, lms, Doc2, Usp39, Srrm234,
CG9915, UQCR-Q, BobA, whd, Manf, Dhc62B, PpD3, PIP5K59B, CG18476, eIF4A, Sp1, CG33111, Idi, Calr, Naa35, Kank, Dpm2, RecQ5, CG15432, Asph, CG1161, CG11638, EloB, CG15861, CG4679,
Vta1, mRpS26, Mtch, FucTA, Cdc37, CG30389, CG15233, CG5641, blw, Pgls, CG9547, FBgn0036660, Rok, CG3156, Alp10, slv, CG34164, CG14777, Hs2st, CG5013, CG7130, Gk1, gcm, Taf8, RASSF8,
CG34315, apt, Pof, Hacd1, CG3662, eIF3d1, CG6066, CG7368, Tsp96F, Drsl1, eIF3k, AP-2sigma, erm, CG6695, MICU3, Snap29, PIG-N, Nemp, Sdb, CG11555, rst, ktub, neur, CheB93a, HemK1,
CG3527, Hacl, grnd, Patsas, Rpn10, Dbct, CG7394, kat-60L1, CG31460, CG34376, bif, CG17896, PolE2, RAF2, Lk, CG14968, Naa80, eyg, Eph, Pym, Septin4, cbc, Rtel1, CG32486, Antp,
e(y)2b, CG32243, CG3511, CG8249, IFT43, CG3857, CG32982, fra, Lap1, POLDIP2, CG42489, RSG7, Fkbp12, CG42240, chif, CG12828, CG11413, FBgn0259195, CG3500, CG7650, mbm, gpp, TTLL12, Drak, RpS18,
beta4GalNAcTB, CG32625, FBgn0025286, sqz, CG31211, CG9062, Nup62, CheB38c, CG34334, Ocrl, Cdc45, Rala, GstE14, Pcl, D, GstD5, CG9471, DnaJ-1, CG31275, ATPsynC, Myo31DF, vir, CG15814, RpS19b, Nbr,
Ent1, Strn-Mlck, PolG1, CG4984, edl, FBgn0025806, Crtc, CG6813, sofe, CG3792, DIP2, CG4854, CG14506, moi, Smg6, CG2006, CG3638, Dtg, Phs, mle, CG4612, Zasp52, CG40485, okr, RpL14,
norpA, CR33221, Tmem43, CG33181, Usp15-31, CG14107, CG14448, CG7694, CG42258, Hus1-like, l(2)37Bb, Ndc80, GlcAT-S, CG13937, mago, CG31360, Nup214, Gr59e, AlaRS, HBS1, CG6454, Syt14, Grx3, Asator, Gpat4,
CG15439, La, CG2217, Apt1, Tsp33B, mtd, CG17698, CG14185, CG14227, CG12985, TBC1D5, Gint3, RpS11, mtSSB, CG10139, imd, Rm62, CG11929, Not10, CG1677, dup, polo, Csgalnact, CG6805, PGAP2,
Mi-2, chm, CG4565, CG42748, hob, UQCR-C1, CG4866, ash1, Sec13, RpL7-like, CG8726, Pcf11, rdog, CG14262, Cbs, Srp9, Hecw, TAF1B, hng2, dmGlut, Cox17, uno, par-1, Snm1, CG6610,
E(var)3-9, Serinc, SCAP, Cenp-C, Aldh, Arc2, fry, defl, Tspo, Gas8, CG6959, CG42336, Eps-15, senju, FBgn0261606, Prx6a, Rpt5, CG13358, sob, CG12817, CG2663, CG12713, CG31086, CG32590, Cys,
Aduk, CG33792, CG32638, didum, Lasp, Dph3, PolA1, Smox, CG42557, Dcr-2, CG9215, x16, CkIIalpha-i1, Prps, CG3704, CG18273, c12.1, Gprk2, Vps28, Con, pkm, CG8435, hng3, miple2, RpS30,
CG31922, Art1, FBgn0032340, SP555, FBgn0033466, PIG-K, CG15429, CG42380, REPTOR, Lhr, rut, Flad1, Dgp-1, MFS18, CG9988, CHKov1, GILT1, a6, CG10494, CG7227, CG6769, CG6686, CG10802, CG34242, Krn,
Pcmt, ClC-c, FBgn0019947, sws, sc, MED14, trem, CG2924, step, CG10395, FBgn0003328, CG12499, CG32532, CG10413, Trxr1, CG6470, ACXD, Mical, SNF4Agamma, CG6282, CG8818, Mnt, CG30283, fy, Ssdp,
trus, Fkbp14, Tbce, run, Sodh2, chico, CG31230, pelo, nbs, ema, CG5928, CG4619, CG8326, CG15525, l(3)07882, PlexB, Eb1, CG17219, homer, bdg, Lrr47, CG33703, CG8839, Acbp1, CG5808,
dome, Sf3b1, CG15365, Pgant4, CG6195, brat, Prosbeta7, Mpp6, CG11710, CG33230, nop5, Men, Tollo, PolQ, esn, CG10428, FLASH, CG14966, CG1529, CG8460, CG6891, slmo, Nopp140, galectin, CG32448,
CG31224, CG2906, CG7430, lncRNA:CR32111, und, FBgn0259196, Taf5, CG42394, HP6, CG2124, NimC4, CG15387, Upf2, CG7963, mRpL4, CG32104, Mccc1, CG12081, CG5149, REPTOR-BP, Polr3I, SmD1, CG12054, CG13168, FBgn0041161,
CG4424, Ncoa6, Clamp, CG15356, Ance-5, Slip1, Pex11ab, CG17646, AkhR, drosha, nonA, gl, CG6340, PIG-L, FBgn0261014, otp, trr, CG5895, gd, pont, Rpn13, Arpc5, RpS27, ppl, PH4alphaEFB,
Usp30, CG3776, CG13430, Su(dx), Cdk5alpha, Mt2, Uba3, Rae1, deltaCOP, Dhc36C, klu, Axud1, EMC2A, corolla, CG4045, fne, PIG-G, CG6693, Pep, CG10804, CG4467, Rab27, CG11920, Cog3, Rab14,
CG3407, EndoG, ase, Dlip1, sau, CG18540, nej, CG17440, hiw, mop, Mppe, CG13454, Elp6, Cpsf100, CG11563, Nadk1b, CG16986, phtm, MESR4, CG10602, CaBP1, brun, CG30159, Rab8, Tep3,
tsh, Dis3, CkIIbeta, RpS2, CG2972, CG13901, PAPLA1, PGAP1, Pex5, CG7791, Ip6k, CG9168, CG18764, SoYb, CIAPIN1, Syt1, Tep2, primo-2, MKP-4, kkv, Mgat1, CG11122, Nup358, Pex12, Cyt-c1,
CG17600, pAbp, CG1792, tal-AA, CG10462, lsn, NiPp1, CG7884, Ten-m, RluA-1, FBgn0019886, CG4098, Mat89Ba, CG8960, Sec3, hh, Mob3, cg, pit, CG18178, ocn, Mnr, rb, Fic, CG33257,
CG42353, CG13339, CG3071, IKKbeta, Gyf, elm, FBgn0004364, kuz, Regnase-1, CG9743, r, GNBP3, mam, Nf-YC, CG31612, CG3594, unk, grn, link, Hr4, CG4751, CG8086, Eaf, Lamtor4, Atat,
CG14883, RpL9, Ate1, orion, CG5521, CG12895, CG30349, CycC, CG3420, Gos28, ZnT63C, CysRS, Patr-1, Pvf1, Mst84B, Syp, CG12016, Eip74EF, gnu, fd19B, Wee1, Arp2, CG8230, CG32075, CG5676,
Hil, CG9257, Glyp, FBgn0028336, CG15269, CG14965, laza, CG30098, mino, CG8837, Pex1, CG8128, SelR, Roc1a, Rox8, Appl, ct, Alg2, AlkB, Ccdc114, Nna1, CR14033, spt4, trc, dnr1,
uzip, CG13671, CG8173, Alr, FBgn0250876, P32, Lar, CG13603, mRpL10, tsr, rno, sisA, FBgn0037010, fwd, CG11537, CG10433, ci, CG7166, Nubp1, trx, mIF2, CG31937, GM130, Usp16-45, Gs2,
zfh1, RanBPM, CG15528, CG2765, CG8578, Grip71, Plekhm1, CG11200, CG14270, Blos2, CG7341, mahj, CG4896, MFS16, Trf4-1, CG1662, CG17660, Mad1, Atg13, CG11307, CG5913, tank, Dbp73D, Dad, Rpp14a,
Gbs-76A, p130CAS, mthl8, Atf6, HIPP1, Cyp317a1, Nagk, CG16935, CG14230, RpS8, MFS3, CG13560, hook, FBgn0053139, Dref, Gclc, Tdg, Polr3A, Bx, MRG15, CG6465, fok, fs(2)ltoPP43, Prosbeta5, CG10283,
Spp, CG17233, Jasper, Vha68-2, CG2145, Polr2J, dj-1beta, Der-1, aurB, FBgn0031781, Dpm3, CrebB, CG1907, Atac1, CG33325, fru, CG13713, mfrn, PGRP-LD, Pp2A-29B, Klp3A, Usp1, bin3, NitFhit, CG1582,
grk, CG33107, CG30036, CG7840, CG2321, CG8260, CG14492, Cbp80, CG6299, mRpS10, CG15480, emp, rictor, CG10237, Dr, CG14645, eIF4EHP, Nepl12, meso18E, Vsx1, snama, Jhbp3, CG11906, Dyrk3, Sec61beta,
Prosalpha5, Atet, CG3436, rux, CG9863, IleRS, Rpn12R, CG18130, CG8003, pcx, uncNacbeta, AdipoR, Slob, CG32452, Lint-1, CG34130, beta-Spec, Oxp, Nthl1, apolpp, e(y)3, Kots, Smyd4-3, FBgn0267727, Syx5,
Nelf-A, CG33635, Vps4, Nmda1, omd, CG1827, B52, bug, Galphao, rogdi, Gdap2, Ldh, CG10214, Ufd1, lost, Sec23, FRG1, ND-19, eIF5B, atos, nrv2, CG5002, Oscillin, MED1, FBgn0035987,
Slu7, puf, CaMKI, CG42561, Adss, Stt3B, CG18528, ReepA, SA1, Gmppa, Sumo, CG3611, barc, Ptip, GstD8, CG9801, CG3281, CG14543, CG33695, Cnep1r2, Pect, CG6685, dsx, CG9304, bib,
CG42700, Naus, CG34107, Rtnl1, Tctp, GstZ1, btsz, e(y)2, FBgn0259700, FBgn0004009, Nost, plu, Cdc7, Mvd, ICA69, FucTC, m-cup, Pi4KIIalpha, NAT1, Tmhs, CG10916, pod1, Las, CG12391, GC1,
hng1, CG17746, Caf1-105, Cep97, eas, eEF2, Tbc1d8-9, fdl, Tcs1, CG16717, Mlf, DCTN6-p27, Gr2a, CG34250, CG14971, CG10898, Incenp, CG11396, RpS19a, Tg, spdi, CG15213, SWIP, CG7488, Ip259,
Nedd4, Roc2, Polr1E, CG10809, Cap-D2, E(spl)mbeta-HLH, CG15219, Ugt316A1, Gadd45, CG8281, CG3558, gammaSnap1, Spase12, CG33332, simj, CG14440, brwl, MED15, elg1, Trm7-32, CG33229, CG34300, CG30289, Rhp, mRpL27,
Nup107, ec, CG6005, Hnf4, Hsc70-4, CG3907, ArfGAP1, Ufc1, Fign, CG11970, asRNA:CR17025, CG7881, Dph2, yrt, CG6106, CG2839, GILT2, Duba, CG9902, Torsin, CG11523, tst, Brd, nAChRbeta2, Rbm13,
CG5504, Atx2, NO66, IntS6, Rlb1, c11.1, Chrac-14, WDR79, adp, CG8908, KrT95D, lncRNA:CR32027, Mvl, RabGGTa, Apl, Nsf2, Ror, Gbs-70E, Tsp42Ed, TRAM, CG9485, sns, Taf10b, Magi, mRpS17,
CG5664, srl, CG32599, CG5961, CG9795, CG12991, botv, CaMKII, Gp150, tara, SdhC, slif, Ripalpha, Rme-8, CG2767, dor, cora, nan, Hao, CG6479, key, rhi, sip2, E(spl)m6-BFM, Mis12,
Zwilch, TfIIEalpha, nmdyn-D6, CG2865, CG6330, TrxT, regucalcin, aop, lap, mus201, CG18335, l(3)L1231, FBgn0031821, alph, Uev1A, fj, Oli, Fbl6, CG42379, Pdrg1, GCS2beta, CG9643, RpL12, Hsc70-5, Paris,
spn-B, RhoGAP19D, ArfGAP3, slam, CG17271, frtz, Ptp4E, meigo, mRpS7, CG8569, Brr2, PAN2, CG12782, Nlg3, Camp, Pis, Mettl3, Hel25E, Prp19, CG32428, CG16812, CG31551, CG14210, mex1, CG9760,
scramb2, AANATL7, beg, bdwf, GATAd, CG7974, CG17187, CG31141, unc-4, CG13116, CG31908, vari, RpS26, magu, CG2147, CG3448, CG10053, CG1316, CG42361, CG34002, CG33331, CG3625, Arp8, BTBD9, Ppcdc,
Bap111, CG4789, Sec24CD, CG4362, CG12204, RpS28-like, CG32856, CG7943, Alp9, FBgn0022772, Lst8, FBgn0033356, Oatp58Dc, CG4882, kairos, sta, CG17883, CG14488, Pbp95, Cirl, ssh, Tango9, dsf, CG3587, spn-E,
ATP8A, CG5262, MED25, CG11456, Cadps, CG32137, aux, Sesn, rig, l(2)37Cd, CG7139, Paip1, Mrp4, Ada2b, Nadsyn, Tbca, Snap24, l(2)k09913, CG32100, sea, CG11369, Orc2, kraken, RabX1, sesB,
O-fut2, Ucp4B, Cpsf73, PSMG1, PICK1, CG12948, Max, CG33995, Rab23, Nup133, Tango10, drl, Bub3, CG11601, Nak, CG9922, Tom, CG42375, EMRE, wun2, AspRS-m, CG31038, CG3902, WRNexo, CG4949,
unc, RpLP0, pall, CG9300, FBgn0261882, CG18004, mab-21, CG14322, Ir68a, Ncc69, dUTPase, Trx2, Tim17b2, CG15641, Git, SmB, Idh3a, Grp170, Su(H), luna, me31B, Nup54, CG5510, bigmax, CG11961,
Mrtf, gbb, CG12384, CG1236, pasi1, CG42455, grh, CG4404, ath, Ggt-1, CG5273, ND-MWFE, CG10904, Ald1, CG12698, AMPdeam, CG31862, Kaz-m1, qless, CG7800, E(spl)m5-HLH, CG5478, Spn28Db, CG6550, CG6726,
su(w[a]), CG9067, CG6761, mRpL1, CG2186, jvl, Gle1, Ufd4, CG9933, yellow-h, CG10417, bora, trio, fs(1)h, dhd, CG10286, CG13982, CG9630, RpL23, CG14621, lute, CG9581, cac, CG15892, dgt6,
COX5A, Nup160, Epp, wisp, CG32813, CkIIalpha, SPoCk, ND-39, beat-Ia, CG3038, flfl, Pop4, lds, CG34433, DUBAI, eff, CG14052, pug, Gnf1, Ssadh, chrb, Kal1, CG1840, Dad1, c(2)M,
l(2)dtl, Acbp2, mRpS30, CG13380, Cnot4, CG42558, mRNA-cap, IPIP, Csk, pav, esc, CG8079, Pldn, CG9147, Rab35, Tgt, Sod1, CG43658, Irc, Rx, CG15876, dmrt99B, Mybbp1A, ari-1, Sara,
CG2921, cer, mRpL41, APP-BP1, Mcr, CG31974, CG17996, CG6770, Lime, FBgn0034967, Dic1, Cdk7, Apc2, CG5861, CG16974, Pdxk, Hsp68, CG12321, CG12942, cN-IIIB, CG8004, wor, Dlc90F, Stacl, CG4766,
RNaseZ, CG33177, Pex7, Eip75B, CG14312, gek, PlexA, l(3)76BDm, Nab2, CG1233, fz, Hipk, bowl, thr, Prosbeta4, Tim9b, CG33169, HP5, Cpr60D, aus, CG13784, CG12182, ced-6, CG14414, mRpL34,
Top3beta, CG2202, bon, Pp4-19C, Ykt6, Pfk, c12.2, Piezo, RpL34a, fax, CG9084, Hexo2, Zpr1, Rpi, Naa40, Invadolysin, CG3349, mEFTu1, CtIP, CG13501, side-VII, Arv1, RpS14a, CG2875, CG7987,
Vha14-1, CG17224, chinmo, CG15653, Polr2H, Sas-4, CG8773, CG9799, dop, PIG-Q, sax, CG11151, Wnk, sp3, Cyp6d5, Polr3E, Mef2, Hmr, CG12848, Tsp29Fb, pyd, CG9426, Trc8, CSN7, Slimp,
Jra, Msp300, Sh3beta, FBgn0038052, Pgm2a, CG16890, CG8814, CG32812, CG12811, vvl, Pdk, CG5787, CG30020, Smn, CG7382, upd1, ND-B14, FBgn0029082, FBgn0028974, CG14450, CG42307, daed, l(2)gd1, CG31637, CG7182,
CG14100, Dp, cathD, Nup153, Mec2, CG10803, CG17266, CG4853, CG31606, RpS16, sun, CG12241, CG2614, Delta, CG15362, CG2915, HGTX, EMC4, Sox21a, srp, CG31650, CG12746, CG32436, par-6, Vmat,
Sln, kud, CG10660, CG13920, CG12065, Teh1, Scgalpha, CG16957, Cds, tal-1A, CG31875, MTF-1, MagR, CG34457, CG32554, CG13124, CG14667, p23, Cwc25, mnd, ytr, sicily, Trpgamma, GstT4, Odj,
Ir60e, CG31998, Klf15, Rel, Gasp, sol, CG12320, Naxe, Hgsnat, anox, Liprin-gamma, tld, CG13018, dpr7, lbm, Charon, Rheb, KP78a, Nnp-1, CtsK1, CG1640, CG18094, ND-24, COX7A, crol,
Uqcc1, Brd7-9, CG6766, CG33268, CG4709, RhoGAP18B, Jupiter, PDZ-GEF, Abd-B, Karl, CG11999, CG13898, CG4820, Slh, kay, NANS, ix, CG6700, Fur1, d4, da, CG6654, Act5C, Nxt1, cactin,
ens, Rab21, Slbp, CG6707, CG11883, CG42615, mRpS18B, tilB, CG42381, CG14502, cana, Anp, ms(3)K81, corto, Mtpbeta, mrj, Ubc4, Su(var)3-7, SmydA-4, Vha16-5, foxo, Socs16D, ImpL2, CG2310, Pglym78,
Syt7, al, CG16903, CG1647, LSm3, csw, CG5509, Nup44A, Klc, CG4707, SCCRO, Dlip3, CG9240, Tdrd3, nmo, sw, CG32344, CG4646, MFS14, Mlc-c, CG18343, Vps35, sktl, Pop1, CG4928,
CG2218, ArgRS-m, gdl-ORF39, path, gt, stops, Etfb, CG34462, Lrp4, Rb97D, CG13551, CG3356, l(2)34Fd, Stat92E, mld, CG9609, asRNA:CR32252, jigr1, CG5989, CG4440, CG42795, CG2887, DCP1, Rh5, Vap33,
NP15.6, CG11807, Trp1, CG7685, Nrx-IV, mRpL18, CG10431, Not11, CG1620, CG1024, eIF3c, Pak3, VepD, pie, kipf, CG33095, ssp, kn, Mcm2, Vsp37A, ref(2)P, mnb, Aos1, Eaf6, spir,
Patronin, mRpL17, lic, RPA1, Paf-AHalpha, Aatf, Miga, Bre1, mRpL14, Eato, CLIP-190, CG3502, SmydA-3, Scsalpha1, Or71a, Argl, Phb2, Jhbp14, beat-IIIc, CG10543, Elba1, CG14006, Ae2, if, Takl2,
CG13630, CG7289, CG4282, Lmx1a, NSD, CG4611, CG13876, CG4702, Nulp1, CG32579, PIG-F, CG15536, RpL18A, CG9016, ogre, brk, hid, eIF2Balpha, OdsH, RpL28, Spn27A, CG4887, Or82a, Cdk4, CG33144,
CG11695, CG8679, Pdss2, CG9515, Rrp4, Kap-alpha3, sbm, CG11018, CG33170, l(2)k05819, CG14860, Polr3F, MED19, MED6, CG11825, Amacr, TMEM216, PIG-P, CG30037, cyc, CG6435, kcc, spoon, g, Trs33,
Patj, Coop, Trf2, CG3919, Pus7, CG17841, Rh4, E(spl)mdelta-HLH, RhoU, mRpS11, wde, ssp6, Fit1, mRpL53, Cyp18a1, Bap170, CG43693, CG32817, CG3104, Prat, CG7148, ssp3, Ppa, CG7006, RpL26,
CG7246, Rcd-1, l(1)G0320, Ltn1, melt, Lkb1, Josd, CG5885, Gart, CG10465, CG42556, CG12099, CG30183, Lapsyn, lft, CG5653, Klp98A, CG5934, CG2818, CG11034, peb, Mms19, PIG-H, Dp1, ebd1,
CG9288, CG8939, pk, Atf3, eIF2Bepsilon, CG12362, Pex2, rin, Nup50, sina, CG33017, CG17129, Exd2, Su(var)2-10, vnc, COX5B, CG4658, Rpp21, l(3)04053, Ifrd1, byn, Lsm10, CG12159, CG17612, RpS17,
Smyd4-4, bnl, Pld3, CAHbeta, CG2247, CG4880, mRpL39, Vps15, CG8180, Cyp4ae1, CG13295, Mondo, CG17687, CG2004, Nepl7, CG8617, Mkk4, CG34328, FBgn0035195, Efa6, CG3045, Treh, CG42367, Trs20, CG1371,
CG11674, Ist1, Dhpr, eIF6, FipoQ, Rbp6, Phyhd1, CG10011, CG12643, RIC-3, Or88a, veli, mip40, Poxn, Septin2, ND-B17, Achl, Ggamma1, CG32708, Acf, GCS1, Drgx, Dlg5, CG8312, CG17834,
pll, kel, PIG-U, CG10479, Hrb27C, HIP-R, mr, LanB1, Prx5, FBgn0032361, orb, CG10435, mor, CG34117, mRpL35, MED28, dib, Tsp42Ef, CG18428, mRpL11, mRpL46, Daxx, ind, Sod2, Inx2,
CG3760, phu, CG10948, CG12541, CG8860, CG5846, CG10340, lncRNA:CR46499, CG32533, U3-55K, CG11267, eIF3f2, CG30398, Gbeta5, RpL27, CG8924, CG14915, C1GalTA, pros, ssp2, sro, Rpt3, CG3719, osp, Rbcn-3A,
CG2889, MED8, CG12123, flip, CG7506, CG15141, CG6951, puc, CG8204, Pde8, mIF3, Aladin, CG9166, Pex19, CG7990, eIF2Bdelta, icln, Arfrp1, Tnks, CG31792, WASp, Grip128, RN-tre, Hydr2, ttk,
AcCoAS, CG32221, Reepl1, L2HGDH, pyr, Zip48C, spel1, ac, SIFaR, Thor, side-V, Gp93, CG11679, CG18262, nero, CG1738, FBgn0264255, dimm, Nnf1a, Gas41, Tep4, wake, CG13907, Gale, CG14650,
Rsph1, CG14292, Tap42, Hap40, CG3184, E(spl)m2-BFM, CG12128, Tina-1, Rtca, CG5953, Ibf1, B-H1, CG30161, FBgn0029899, Obp51a, Cpr78Cc, CG10555, CG7420, CG11134, CG13712, AstA-R1, Non3, Spn42De, fmt, CG30491
